A KEGG ortholog group

Reactions catalysed:
* Deacetylisoipecoside + S-Adenosyl-L-methionine <=> 6-O-Methyldeacetylisoipecoside + S-Adenosyl-L-homocysteine (R11681)
* 7'-O-Demethylcephaeline + S-Adenosyl-L-methionine <=> Cephaeline + S-Adenosyl-L-homocysteine (R11685)
* Cephaeline + S-Adenosyl-L-methionine <=> Emetine + S-Adenosyl-L-homocysteine (R11686)

Pathways:
* Isoquinoline alkaloid biosynthesis (map00950)
* Biosynthesis of secondary metabolites (map01110)

Functional classification:
* Enzymes > 2. Transferases > 2.1  Transferring one-carbon groups > 2.1.1  Methyltransferases > 2.1.1.395  7'-O-demethylcephaeline methyltransferase
* Enzymes > 2. Transferases > 2.1  Transferring one-carbon groups > 2.1.1  Methyltransferases > 2.1.1.396  cephaeline 6'-O-methyltransferase

Name of this ortholog: 7'-O-demethylcephaeline/cephaeline O-methyltransferase
KEGG ortholog K22091
Symbol: OMT
EC: 2.1.1.395, 2.1.1.396, 2.1.1.-

References:
* Nomura T and Kutchan TM. Three new O-methyltransferases are sufficient for all O-methylation reactions of ipecac alkaloid biosynthesis in root culture of Psychotria ipecacuanha. J Biol Chem 285:7722-38 (2010) doi:10.1074/jbc.M109.086157
* Cheong BE et al. Molecular cloning of an O-methyltransferase from adventitious roots of Carapichea ipecacuanha. Biosci Biotechnol Biochem 75:107-13 (2011) doi:10.1271/bbb.100605
